Pathway figure: Functional roles of the circRNA/Wnt axis in cancer
Paper: The functional roles of the circRNA/Wnt axis in cancer. Chen Xue, et al. Mol Cancer. 2022;21:108. PMC9074313, F5
Possible Homo sapiens genes, matched automatically to the figure's text: DKK1, CTNNB1, ITCH
Possible Mus musculus genes, matched automatically to the figure's text: Dkk1, Ctnnb1, Itch

Caption: The mechanisms of Wnt-associated circRNA in lung cancer. A In lung cancer, circ_0018414 inhibits cancer progression by regulating miR-6807-3p/DKK1 and the Wnt/β-catenin pathway. DKK1 is upregulated by circ_0018414, a ceRNA of miR-6783-3p. B Circ 0007059 inhibits the Wnt/β-catenin by acting as a sponge for miR-378. C Cir-ITCH upregulates ITCH expression to inactivate Wnt/β-catenin signaling by sponging miR-7 and miR-214
